# Ras-specific guanine nucleotide-releasing factor 2 (gene RASGRF2, UniProt O14827, HMDBP07970, locus 5q13); also called Ras guanine nucleotide exchange factor 2, Ras-GRF2

Organism: Homo sapiens
Location: Cell membrane; Cytoplasm; Peripheral membrane protein; Peripheral membrane protein; Endoplasmic reticulum membrane
General function: Involved in Rho guanyl-nucleotide exchange factor activity
Specific function: Functions as a calcium-regulated nucleotide exchange factor activating both Ras and RAC1 through the exchange of bound GDP for GTP. Preferentially activates HRAS in vivo compared to RRAS based on their different types of prenylation. Functions in synaptic plasticity by contributing to the induction of long term potentiation
Domains: PH (PF00169), RasGEF (PF00617), RasGEF_N (PF00618), RhoGEF (PF00621)

## Associated metabolites
Calcium; Guanosine triphosphate

## Gene Ontology
Component: cell part; intracellular
Function: nucleoside-triphosphatase regulator activity; gtpase regulator activity; guanyl-nucleotide exchange factor activity; small gtpase regulator activity; ras guanyl-nucleotide exchange factor activity; rho guanyl-nucleotide exchange factor activity; enzyme regulator activity
Process: signal transduction; intracellular signal transduction; regulation of rho protein signal transduction; regulation of ras protein signal transduction; biological regulation; regulation of biological process; regulation of cellular process; regulation of small gtpase mediated signal transduction; regulation of signal transduction; regulation of cell communication; small gtpase mediated signal transduction

## References
PMID 15489334, PMID 16959974, PMID 10373510, PMID 11856323, PMID 12176907, PMID 15128856, PMID 14749369